Pathway figure: Trichloroethylene Disrupts Cardiac Gene Expression and Calcium Homeostasis in Rat Myocytes
Paper: Trichloroethylene Disrupts Cardiac Gene Expression and Calcium Homeostasis in Rat Myocytes. Patricia T Caldwell, et al. Toxicol Sci. ;104(1):135-143. PMC4001797, Figure 1
Automatic matches of the figure's words to Homo sapiens gene names (unchecked): CAMK2B, TLX2, PLCG2, PLCG1, PLCB4, PLCD4, PLCB1, PLCE1, PLB1, PLCD1, PLCD3, AVP, PLCZ1, RYR2, PLCB2, PLCB3

Caption: A typical contraction in a mammalian cardiomyocyte is initiated by Ca2+ entry into the cytosol via L-type Ca2+ channels on the sarcolemma. This Ca2+ influx can directly cause release of Ca2+ from the sarcoplasmic reticulum via the ryanodine receptor (RyR2) channel on the sarcoplasmic reticulum (SR) resulting in an increased [Ca2+]i. The high levels of [Ca2+]i, in turn, trigger the myofilaments to contract and result in activation of CamKIIγ which can phosphorylates phospholamban to release its inhibition from Serca2a. Serca2a then pumps Ca2+ from the cytosol into the SR for the next cardiac cycle. Ca2+signaling can also be initiated by vasopressin through the G-protein coupled AVP receptor to activate the IP3 pathway. Local production of IP3 results in release of Ca2+ form the SR via the IP3 receptor (IP3R) Ca2+ channel. The removal of cytosolic Ca2+ is also through Serca2a.
